Relations of Homo sapiens MIR486-1 in Comparative Toxicogenomics Database, through Pathway Commons
This database curates links between chemicals and genes. Its gene-to-gene pairs are inferred by rule, often only because both genes are linked to the same chemical, so the cited papers may not show a direct effect.

MIR486-1 controls expression of MAGI1 [PMID 32198055]; RAP1A [PMID 32198055]; RAPGEF2 [PMID 32198055]; RASSF5 [PMID 32198055].
MIR486-1 is affected by 17beta-estradiol [PMID 22950660]; chenodeoxycholic acid [PMID 27174168]; chromium(6+) [PMID 35101437]; decabromodiphenyl ether [PMID 34166751]; doxorubicin [PMID 26842497]; hemin [PMID 32198055]; hydroquinone [PMID 32198055]; progesterone [PMID 22950660].